Equation: (1S,2S,4R)-limonene-1,2-diol + NAD(+) = (1S,4R)-1-hydroxylimonen-2-one + NADH + H(+)
Left side:
- (1S,2S,4R)-limonene-1,2-diol: CHEBI:18515; formula C10H18O2, charge 0; SMILES C=C(C)[C@@H]1CC[C@](C)(O)[C@@H](O)C1
- NAD(+) [NAD(1−)]: CHEBI:57540; formula C21H26N7O14P2, charge -1; SMILES NC(=O)c1ccc[n+]([C@@H]2O[C@H](COP(=O)([O-])OP(=O)([O-])OC[C@H]3O[C@@H](n4cnc5c(N)ncnc54)[C@H](O)[C@@H]3O)[C@@H](O)[C@H]2O)c1
Right side:
- (1S,4R)-1-hydroxylimonen-2-one: CHEBI:38249; formula C10H16O2, charge 0; SMILES C=C(C)[C@@H]1CC[C@](C)(O)C(=O)C1
- NADH [NADH(2−)]: CHEBI:57945; formula C21H27N7O14P2, charge -2; SMILES NC(=O)C1=CN([C@@H]2O[C@H](COP(=O)([O-])OP(=O)([O-])OC[C@H]3O[C@@H](n4cnc5c(N)ncnc54)[C@H](O)[C@@H]3O)[C@@H](O)[C@H]2O)C=CC1
- H(+) [hydron]: CHEBI:15378; formula H, charge 1; SMILES [H+]
Reaction SMILES (left to right): C=C(C)[C@@H]1CC[C@](C)(O)[C@@H](O)C1.NC(=O)C1=CC=C[N+]([C@@H]2O[C@H](COP(=O)([O-])OP(=O)([O-])OC[C@H]3O[C@@H](N4C=NC5=C4N=CN=C5N)[C@H](O)[C@@H]3O)[C@@H](O)[C@H]2O)=C1>>C=C(C)[C@@H]1CC[C@](C)(O)C(=O)C1.NC(=O)C1=CN([C@@H]2O[C@H](COP(=O)([O-])OP(=O)([O-])OC[C@H]3O[C@@H](N4C=NC5=C4N=CN=C5N)[C@H](O)[C@@H]3O)[C@@H](O)[C@H]2O)C=CC1.[H+]
Status: approved, chemically balanced.
Specific form of: limonene-1,2-diol + NAD(+) = 1-hydroxylimonen-2-one + NADH + H(+) (RHEA:32375)

Literature: PMID:10224006

Enzyme classification: EC 1.1.1.297, limonene-1,2-diol dehydrogenase
Cross-references: KEGG R06399; MetaCyc RXN-9949
Rhea entry RHEA:32383.
